Pathway figure: Carotenoids Biofortification in Crops.(A) Schematic carotenoid biosynthesis pathway in plants and the expanded ketocarotenoids/astaxanthin-producing pathway in plants
Paper: Plant Synthetic Metabolic Engineering for Enhancing Crop Nutritional Quality. Qinlong Zhu, et al. Plant Commun. 2020 Jan 13;1(1):100017. PMC7747972, F7

Caption: Carotenoids Biofortification in Crops.(A) Schematic carotenoid biosynthesis pathway in plants and the expanded ketocarotenoids/astaxanthin-producing pathway in plants. The precursors of carotenoid biosynthesis are from the upstream plastidial 2-C-methyl-D-erythritol 4-phosphate (MEP) pathway. The foreign transgene-encoding enzymes (in blue) are phytoene synthase (PSY), bacterial carotene desaturase (CrtI), β-carotene hydroxylase (BHY), and β-carotene ketolase (BKT), which catalyze precursors of carotenoids to generate the target end-product astaxanthin in transgenic plants. The other enzymes (in black) are encoded by endogenous carotenogenic genes in plants. DXS, 1-deoxy-D-xylulose 5-phosphate (DXP) synthase; DXR, DXP reductoisomerase; GGPPS, geranylgeranyl diphosphate synthase; PDS, phytoene desaturase; ZISO, ζ-carotene isomerase; ZDS, ζ-carotene desaturase; CRTISO, carotenoid isomerase; LCYE, lycopene ε-cyclase; LCYB, lycopene β-cyclase; EHY, ε-carotene hydroxylase; VDE, violaxanthin de-epoxidase; ZEP, zeaxanthin epoxidase; NXS, neoxanthin synthase.(B) The diverse phenotypes (Ph) of carotenoids biofortified corns by co-transformation of different combinatorial carotenoid biosynthesis-related genes using particle bombardment (). Ph-1, expression of Psy1; Ph-2, expression of CrtI; Ph-3, co-expression of Psy1 and CrtI; Ph-4, co-expression of Psy1, CrtI, and Lycb; Ph-5, co-expression of Psy1, CrtI, and Lych; Ph-6, co-expression of Psy1, CrtI, Lycb, and CrtW (bacterial β-carotene ketolase gene); Ph-7, co-expression of Psy1, CrtI, Lycb, Lcyh, and CrtW.(C) β-Carotene enriched wheat by co-expression of CrtB (bacterial phytoene synthase) and CrtI using particle bombardment ().(D) Astaxanthin enriched tomato by co-expression of BHY and BKT using Agrobacterium-mediated transformation ().(E) Astaxanthin enriched rice by co-expression of Psy1, CrtI, BHY, and BKT using Agrobacterium-mediated transformation ().(F) Ketocarotenoid production of soybean by combinatorial expression of CrtB, CrtB and BKT, CrtB and CrtW (). (B–F) Reproduced with permission from , , , , and , respectively.
